Uracil
organism not stated, Comparative Toxicogenomics Database, MeSH D014498

Interactions in context:
- DPYD protein results in increased degradation of Uracil (PMID 18619742)

Effects on cell and tissue processes:
- Uracil inhibits the reaction [TNFSF10 protein results in increased apoptotic process], in HT29 Cells (PMID 15878985)
